Gaucher Disease
Source: PathBank, through Pathway Commons. Organism: Homo sapiens.
The pairs below are inferred automatically from reactions and complexes. Any citations are for those, not for the pair itself.

Binary relations derived from the pathway's reactions:
- ACER3 catalyses a step that precedes the step catalysed by KDSR, SPHK2.
- ARSA catalyses a step that precedes the step catalysed by GALC [PMID 235289, 239890, 1352993, 1670590, 1678251, 2562955 and 11 more].
- DEGS2 catalyses a step that precedes the step catalysed by ACER1, SGPP2, UGCG, UGT8.
- ENPP7 catalyses a step that precedes the step catalysed by SGMS1 [PMID 17449912].
- GLA catalyses a step that precedes the step catalysed by GALC [PMID 39940, 2717620, 3014515, 7504405, 7852280, 8281145 and 7 more].
- SGMS1 catalyses a step that precedes the step catalysed by ENPP7 [PMID 17449912].
- Each of PC(15:0/18:2(9Z,12Z)), Lecithin is consumed under control of SGMS1.
- Digalactosylceramide is consumed under control of GAL3ST1 [PMID 9030544]; GLA.
- Lecithin is consumed under control of SGMS1 [PMID 15271800].
- UDP-D-glucose is consumed under control of B4GALT6, UGCG.
- Each of Galactosylceramide (d18:1/18:0), Cerebroside is consumed under control of GAL3ST1, GALC, NEU3.
- UDP-D-glucose is consumed under control of B4GALT6; UGCG [PMID 15271800].
- Each of palmitoyl-CoA, L-serine is consumed under control of SPTLC1, SPTLC2.
- Each of sphingosine, phosphate(3-), N-octadecanoylsphingosine 1-phosphate is consumed under control of PLPP1.
- sphinganine is consumed under control of KDSR, SPHK2.
- ADP is consumed under control of SGPP2, SPHK2.
- sphinganine 1-phosphate is consumed under control of PLPP1, SGPL1, SGPP2.
- sphingomyelin d18:1 is consumed under control of ENPP7 [PMID 9520418, 10823942, 12566438, 12885774, 15458386].
- 3'-phospho-5'-adenylyl sulfate is consumed under control of GAL3ST1.
- N-acylsphinganine is consumed under control of ACER3, DEGS2.
- sphingosine 1-phosphate is consumed under control of SGPL1 [PMID 14570870]; SGPP2; SPHK2 [PMID 12531554, 12815058, 16520486, 16584625, 16996023].
- N-octadecanoylsphingosine is consumed under control of ACER1, CERK, SGMS1, SGPP2, UGCG, UGT8.
- beta-D-glucosyl-N-octadecanoylsphingosine is consumed under control of B4GALT6, GBA1.
- beta-D-galactosyl-(1->4)-beta-D-glucosyl-(1<->1)-N-octadecanoylsphingosine is consumed under control of GLB1.
- Each of PC(15:0/18:2(9Z,12Z)), Lecithin is used to produce 3-O-beta-D-galactopyranosyl-sn-glycerol, sphingomyelin d18:1.
- Digalactosylceramide is used to produce Cerebroside, Galactosylceramide (d18:1/18:0), adenosine 3',5'-bismonophosphate, alpha-D-galactose.
- UDP-D-glucose is used to produce UDP, beta-D-galactosyl-(1->4)-beta-D-glucosyl-(1<->1)-N-octadecanoylsphingosine, beta-D-glucosyl-N-octadecanoylsphingosine.
- Each of Galactosylceramide (d18:1/18:0), Cerebroside is used to produce N-octadecanoylsphingosine, adenosine 3',5'-bismonophosphate.
- Each of palmitoyl-CoA, L-serine is used to produce 3-dehydrosphinganine.
- sphingosine is used to produce sphingosine 1-phosphate [PMID 8413613, 10463951, 12531554, 16520486, 16584625, 16996023].
- sphinganine is used to produce 3-dehydrosphinganine, sphinganine 1-phosphate.
- ADP is used to produce ATP, sphinganine, sphingosine.
- sphinganine 1-phosphate is used to produce ATP, O-phosphoethanolamine, hexadecanal, sphinganine.
- sphingomyelin d18:1 is used to produce phosphocholine [PMID 16517606, 31495489]; N-octadecanoylsphingosine.
- 3'-phospho-5'-adenylyl sulfate is used to produce adenosine 3',5'-bismonophosphate.
- phosphate(3-) is used to produce sphingosine 1-phosphate.
- N-acylsphinganine is used to produce N-octadecanoylsphingosine, sphinganine.
- sphingosine 1-phosphate is used to produce ATP, hexadecanal; sphingosine [PMID 12531554, 12815058, 16520486, 16584625, 16996023]; O-phosphoethanolamine [PMID 14570870].
- N-octadecanoylsphingosine is used to produce 3-O-beta-D-galactopyranosyl-sn-glycerol, Cerebroside, Galactosylceramide (d18:1/18:0), N-octadecanoylsphingosine 1-phosphate, UDP, beta-D-glucosyl-N-octadecanoylsphingosine, sphingomyelin d18:1, sphingosine.
- N-octadecanoylsphingosine 1-phosphate is used to produce N-octadecanoylsphingosine.
- beta-D-glucosyl-N-octadecanoylsphingosine is used to produce D-glucopyranose, N-octadecanoylsphingosine, UDP, beta-D-galactosyl-(1->4)-beta-D-glucosyl-(1<->1)-N-octadecanoylsphingosine.
- beta-D-galactosyl-(1->4)-beta-D-glucosyl-(1<->1)-N-octadecanoylsphingosine is used to produce beta-D-glucosyl-N-octadecanoylsphingosine.
- ACER1 controls production of sphingosine.
- ACER3 controls production of sphinganine.
- ARSA controls production of Cerebroside, Galactosylceramide (d18:1/18:0); sulfate [PMID 235289, 239890, 1352993, 1670590, 1678251, 2562955 and 6 more].
- B4GALT6 controls production of UDP, beta-D-galactosyl-(1->4)-beta-D-glucosyl-(1<->1)-N-octadecanoylsphingosine.
- CERK controls production of N-octadecanoylsphingosine 1-phosphate.
- Each of DEGS2, GALC controls production of N-octadecanoylsphingosine.
- ENPP7 controls production of N-octadecanoylsphingosine, phosphocholine.
- GAL3ST1 controls production of adenosine 3',5'-bismonophosphate.
- GBA1 controls production of D-glucopyranose [PMID 11933202, 12667141, 15982918]; N-octadecanoylsphingosine.
- GLA controls production of Cerebroside, Galactosylceramide (d18:1/18:0); alpha-D-galactose [PMID 39940, 3014515, 7504405, 8370580, 8804427, 12471562 and 2 more].
- GLB1 controls production of beta-D-glucosyl-N-octadecanoylsphingosine.
- Each of KDSR, SPTLC1, SPTLC2 controls production of 3-dehydrosphinganine.
- PLPP1 controls production of N-octadecanoylsphingosine, sphinganine, sphingosine 1-phosphate.
- SGMS1 controls production of 3-O-beta-D-galactopyranosyl-sn-glycerol, sphingomyelin d18:1.
- SGPL1 controls production of O-phosphoethanolamine, hexadecanal [PMID 11018465, 14570870, 18558101, 30090628, 30635364].
- SGPP2 controls production of ATP, N-octadecanoylsphingosine 1-phosphate, sphinganine, sphingosine.
- SPHK2 controls production of ATP, sphinganine 1-phosphate; sphingosine [PMID 12531554, 12815058, 16520486, 16584625, 16996023].
- UGCG controls production of UDP, beta-D-glucosyl-N-octadecanoylsphingosine.
- UGT8 controls production of Cerebroside, Galactosylceramide (d18:1/18:0).
- Each of PC(15:0/18:2(9Z,12Z)), Lecithin reacts with N-octadecanoylsphingosine.
- Each of Digalactosylceramide, Galactosylceramide (d18:1/18:0), Cerebroside reacts with 3'-phospho-5'-adenylyl sulfate.
- UDP-D-glucose reacts with N-octadecanoylsphingosine, beta-D-glucosyl-N-octadecanoylsphingosine.
- palmitoyl-CoA reacts with L-serine.
- sphingosine reacts with phosphate(3-).
- ADP reacts with sphinganine 1-phosphate, sphingosine 1-phosphate.
- Found in complexes with one another: SPTLC1, SPTLC2 [PMID 14681455, 17023427, 17331073, 19416851, 33558761].

Genes (23): ACER1, ACER3, ARSA, B4GALT6, CERK, DEGS2, ENPP7, GAL3ST1, GALC, GBA1, GLA, GLB1, KDSR, NEU3, PLPP1, SGMS1, SGPL1, SGPP2, SPHK2, SPTLC1, SPTLC2, UGCG, UGT8
Small molecules (32): 3'-phospho-5'-adenylyl sulfate; 3-O-beta-D-galactopyranosyl-sn-glycerol; 3-dehydrosphinganine; ADP; ATP; Cerebroside; D-glucopyranose; Digalactosylceramide; Galactosylceramide (d18:1/18:0); L-serine; Lecithin; N-acylsphinganine; N-octadecanoylsphingosine; N-octadecanoylsphingosine 1-phosphate; O-phosphoethanolamine; PC(15:0/18:2(9Z,12Z)); UDP; UDP-D-glucose; adenosine 3',5'-bismonophosphate; alpha-D-galactose; beta-D-galactosyl-(1->4)-beta-D-glucosyl-(1<->1)-N-octadecanoylsphingosine; beta-D-glucosyl-N-octadecanoylsphingosine; hexadecanal; palmitoyl-CoA; phosphate(3-); phosphocholine; sphinganine; sphinganine 1-phosphate; sphingomyelin d18:1; sphingosine; sphingosine 1-phosphate; sulfate